SynGO synapse annotation of Ppp3r1
GO-CAM causal activity model. Organism: Mus musculus.
Rationale: The authors used synaptosomes derived from vGlut-Venus knockin mice to enrich for glutamatergic presynaptic terminals. Mass spectrometry was performed to detect protein content, which identified PPP3R1. Although this method favors the detection of presynaptic proteins, postsynaptic or extrasynaptic localization of PPP3R1 cannot be excluded with this method. 22/11/2017 Pim - Protein listed under accession gi|84794597 in Table S2.. Experimental description: Our S-synaptosome preparation was adapted from two previously published protocols (Hebb & Whittaker, 1958; Huttner et al, 1983). Briefly, forebrains of one or two mice were homogenized in 4 ml of ice-cold homogenization buffer (0.32 M Sucrose, 4 mM HEPES pH 7.4, 1 μM PMSF, 1 μg/ml Aprotinin, 1 μg/ml Leupeptin) using a 5-ml glass-Teflon homogenizer with 12 gentle strokes.

Annotated activities:
1. activity of Ppp3r1 [cell fractionation, mass spectrometry: PMID 24413018]
   occurs in: synapse (part of glutamatergic synapse (part of forebrain)) [PMID 24413018]

Gene products: Ppp3r1